One subsystem of OptFlux repository model iVW583, a genome-scale metabolic model of an organism that the file does not name: 20 reactions and 20 genes.

1. succinate dehydrogenase, EC 1.3.99.1
   FAD + 2 H + SUCC -> FADH2 + FUM  (cytoplasm)
   Genes: Contig1924.orf7

2. fumarate hydratase, EC 4.2.1.2
   FUM <-> MAL  (cytoplasm)
   Genes: Contig1928.orf8

3. malate dehydrogenase, EC 1.1.1.37
   MAL + NAD <-> NADH + OA  (cytoplasm)
   Genes: Contig1565.orf6

4. citrate synthase, EC 2.3.3.1
   ACCOA + OA -> CIT + COA  (cytoplasm)
   Genes: Contig1858.orf9

5. aconitate hydratase, EC 4.2.1.3
   CIT <-> ICIT  (cytoplasm)
   Genes: Contig1518.orf1

6. isocitrate dehydrogenase (NADP), EC 1.1.1.42
   ICIT + NADP -> AKG + CO2 + NADPH  (cytoplasm)
   Genes: Contig2056.orf5

7. oxoglutarate dehydrogenase, EC 1.2.4.2
   AKG + LIPO -> CO2 + SDLIPO  (cytoplasm)
   Genes: Contig2017.orf8

8. dihydrolipoyllysine-residue succinyltransferase, EC 2.3.1.61
   COA + SDLIPO -> DLIPO + SUCCOA  (cytoplasm)
   Genes: Contig1748.orf4

9. 2-oxoglutarate synthase, EC 1.2.7.3
   AKG + COA + 2 FERI <-> CO2 + 2 FERO + SUCCOA  (cytoplasm)
   Genes: Contig1677.orf3

10. isocitrate dehydrogenase (NADP), EC 1.1.1.42
   ICIT + NADP -> AKG + CO2 + NADPH  (cytoplasm)
   Genes: Contig567.orf1

11. citrate synthase, EC 2.3.3.1
   ACCOA + OA -> CIT + COA  (cytoplasm)
   Genes: Contig2100.orf11

12. fumarate hydratase, EC 4.2.1.2
   FUM <-> MAL  (cytoplasm)
   Genes: Contig964.orf1

13. succinate dehydrogenase, EC 1.3.5.1
   2 H + MK + SUCC -> FUM + MKH2  (cytoplasm)
   Genes: Contig1794.orf6

14. succinate dehydrogenase, EC 1.3.5.1
   2 H + MK + SUCC -> FUM + MKH2  (cytoplasm)
   Genes: Contig1924.orf6

15. succinate dehydrogenase, EC 1.3.5.1
   2 H + MK + SUCC -> FUM + MKH2  (cytoplasm)
   Genes: Contig1460.orf1

16. phosphoenolpyruvate carboxykinase (GTP), EC 4.1.1.32
   CO2 + GDP + PEP -> GTP + OA  (cytoplasm)
   Genes: Contig2106.orf3

17. pyruvate carboxylase, EC 6.4.1.1
   ATP + CO2 + PYR -> ADP + OA + PI  (cytoplasm)
   Genes: Contig1514.orf3

18. pyruvate carboxylase, EC 6.4.1.1
   ATP + CO2 + PYR -> ADP + OA + PI  (cytoplasm)
   Genes: Contig1473.orf3

19. pyruvate carboxylase, EC 6.4.1.1
   ATP + CO2 + PYR -> ADP + OA + PI  (cytoplasm)
   Genes: Contig1662.orf2

20. pyruvate carboxylase, EC 6.4.1.1
   ATP + CO2 + PYR -> ADP + OA + PI  (cytoplasm)
   Genes: Contig1932.orf3

Genes: Contig1565.orf6, Contig2056.orf5, Contig567.orf1, Contig2017.orf8, Contig1677.orf3, Contig1924.orf7, Contig1794.orf6, Contig1924.orf6, Contig1460.orf1, Contig1748.orf4, Contig1858.orf9, Contig2100.orf11, Contig2106.orf3, Contig1928.orf8, Contig964.orf1, Contig1518.orf1, Contig1514.orf3, Contig1473.orf3, Contig1662.orf2, Contig1932.orf3

Subsystem: Citrate cycle (TCA cycle)